# CHRM3
Organism: Homo sapiens
Protein name: Muscarinic acetylcholine receptor M3

Ligands in cell-cell communication lists:
1. ARF1 (ADP-ribosylation factor 1): listed by Baccin 2019 (via LIANA), CellTalkDB, EMBRACE (via LIANA), LIANA consensus, LRdb, OmniPath ligrecextra, Ramilowski 2015, connectomeDB2020, iTALK; plasma membrane ligand; literature supported; PMID 12799371
2. GZMB (Granzyme B): listed by CellTalkDB, ConnectomeDB2025, LIANA consensus, LRdb, NicheNet v2, OmniPath ligrecextra, Ramilowski 2015, connectomeDB2020, iTALK; secreted ligand; literature supported; PMID 11665980
3. HSPG2 (Basement membrane-specific heparan sulfate proteoglycan core protein): listed by EMBRACE (via LIANA), LRdb, OmniPath ligrecextra, Ramilowski 2015, iTALK; putative
4. CELA3B (Chymotrypsin-like elastase family member 3B): listed by LRdb, OmniPath ligrecextra, Ramilowski 2015, iTALK; putative
5. CHAT (Choline O-acetyltransferase): listed by HPMR (via LIANA), OmniPath ligrecextra, Pavlicev 2017
6. HHLA3: listed by LRdb, Ramilowski 2015, iTALK; putative
7. Acetylcholine: listed by MEBOCOST, MetaLinksDB; metabolite receptor; metabolite activation; metabolite binding; score 992; PMID 30157420
8. AGT (Angiotensinogen): listed by NicheNet v1; predicted
9. ANKRD13C-DT (Putative uncharacterized protein ANKRD13C-DT): listed by OmniPath ligrecextra
10. AVP (Vasopressin-neurophysin 2-copeptin): listed by NicheNet v1; predicted
11. Acetylcholine (made or released through CHAT): listed by CellPhoneDB v5; Signaling by Acetylcholine; ligand-receptor
12. Acetylcholine (made or released through SLC10A4+CHAT): listed by CellPhoneDB v5; Signaling by Choline acetyltransferase; ligand-receptor
13. Acetylcholine (made or released through SLC18A3+CHAT): listed by CellPhoneDB v5; Signaling by Choline acetyltransferase; ligand-receptor
14. Acetylcholine (made or released through SLC5A7+CHAT): listed by CellPhoneDB v5; Signaling by Choline acetyltransferase; ligand-receptor
15. Ach (made or released through CHAT+SLC18A3): listed by NeuronChatDB; Neurotransmitter
16. Amitriptyline: listed by MetaLinksDB; metabolite binding; score 971; metabolite inhibition
17. Amoxapine: listed by MetaLinksDB; metabolite binding; score 295
18. Arecoline: listed by MetaLinksDB; metabolite binding; score 962; metabolite activation
19. CCK (Cholecystokinin): listed by NicheNet v1; predicted
20. CHAT+SLC10A4: listed by OmniPath ligrecextra; PMID 25176177, 33674322
21. CHAT+SLC18A3: listed by OmniPath ligrecextra; PMID 25176177, 33674322
22. CHAT+SLC5A7: listed by OmniPath ligrecextra; PMID 25176177, 33674322
23. Chlorpromazine: listed by MetaLinksDB; metabolite binding; score 926
24. Desipramine: listed by MetaLinksDB; metabolite binding; score 940; metabolite inhibition
25. Doxepin: listed by MetaLinksDB; metabolite binding; score 800; metabolite inhibition
26. EDN1 (Endothelin-1): listed by NicheNet v1; predicted
27. EDN2 (Endothelin-2): listed by NicheNet v1; predicted
28. EDN3 (Endothelin-3): listed by NicheNet v1; predicted
29. F2 (Prothrombin): listed by NicheNet v1; predicted
30. GAST (Gastrin): listed by NicheNet v1; predicted
31. GCG (Pro-glucagon): listed by NicheNet v1; predicted
32. GHRL (Appetite-regulating hormone): listed by NicheNet v1; predicted
33. GNRH1 (Progonadoliberin-1): listed by NicheNet v1; predicted
34. GRP (Gastrin-releasing peptide): listed by NicheNet v1; predicted
35. HCRT (Hypocretin neuropeptide precursor): listed by NicheNet v1; predicted
36. Hypoxanthine: listed by MetaLinksDB; metabolite binding; score 768
37. Maprotiline: listed by MetaLinksDB; metabolite binding; score 880; metabolite inhibition
38. NMB (Neuromedin-B): listed by NicheNet v1; predicted
39. NPFF (Pro-FMRFamide-related neuropeptide FF): listed by NicheNet v1; predicted
40. NTS (Neurotensin/neuromedin N): listed by NicheNet v1; predicted
41. Nortriptyline: listed by MetaLinksDB; metabolite binding; score 948; metabolite inhibition
42. OXT (Oxytocin-neurophysin 1 proprotein): listed by NicheNet v1; predicted
43. Orphenadrine: listed by MetaLinksDB; metabolite binding; score 780; metabolite inhibition
44. PMCH (Pro-MCH): listed by NicheNet v1; predicted
45. PROK1 (Prokineticin-1): listed by NicheNet v1; predicted
46. Pipecuronium: listed by MetaLinksDB; metabolite binding; score 800; metabolite inhibition
47. QRFP (Orexigenic neuropeptide QRFP): listed by NicheNet v1; predicted
48. SAA1 (Serum amyloid A-1 protein): listed by NicheNet v1; predicted
49. SLC10A4+SLC10A4+CHAT: listed by CellChatDB v2; Ach signalling; non-protein signaling; PMID 33674322, 25176177
50. SLC18A3+CHAT: listed by CellChatDB v2; Ach signalling; non-protein signaling; PMID 33674322, 25176177
51. SLC5A7+CHAT: listed by CellChatDB v2; Ach signalling; non-protein signaling; PMID 33674322, 25176177
52. SLURP2 (Secreted Ly-6/uPAR domain-containing protein 2): listed by ConnectomeDB2025; PMID 27485575
53. TRH (Pro-thyrotropin-releasing hormone): listed by NicheNet v1; predicted
54. UTS2 (Urotensin-2): listed by NicheNet v1; predicted
55. UTS2B (Urotensin-2B): listed by NicheNet v1; predicted
56. XCL1 (Lymphotactin): listed by NicheNet v1; predicted
57. XCL2 (Cytokine SCM-1 beta): listed by NicheNet v1; predicted